Text mining of the figure suggests these Homo sapiens genes: TRIM21, LIG3, XRCC1, SSB, SIRT2, SIRT1, MRE11, RAD50, ATM, MLH1, HDAC3, LUC7L2, MYC, BRCA2, RAD51, RAD23A, FOSL1, TFRC, ZFP64, GCLC, ABCC2, NSUN2, NAA10, XPC

Caption: Lactylation-mediated mechanisms of tumor radio/chemoresistance. (A) Chemoradiotherapy can eliminate tumor cells by inducing DNA base damage, single-strand breaks, and double-strand breaks; however, tumor cells may develop resistance through histone lactylation and non-histone lactylation modifications, which up-regulate base excision repair, nucleotide excision repair, and homologous recombination repair. In radiotherapy-resistant glioblastoma cell lines, lactylation-mediated alternative splicing suppresses the mismatch repair pathway, thereby conferring temozolomide treatment resistance. (B) Additionally, lactylation-dependent regulation of glutathione and iron ions to inhibit ferroptosis, along with the up-regulation of ABC transporters, also plays a pivotal role in tumor resistance to chemoradiotherapy. La lactate. Created with BioRender.com
Paper: Lactylation-driven therapeutic resistance in cancer: Mechanisms and therapeutic opportunities. Wanghao Zhang, et al. Genes Dis. 2026 Jul;13(4). PMC13068659, F3
Pathway figure: Lactylation-mediated mechanisms of tumor radio/chemoresistance
